Organism: Yersinia pseudotuberculosis serotype IB (strain PB1/+)

Member: 7-cyano-7-deazaguanine synthase, gene queC (YPTS_1007), UniProt B2K6W4, EC 6.3.4.20
  7-carboxy-7-carbaguanine + NH4(+) + 2 ATP => 7-cyano-7-carbaguanine + 2 AMP + 2 diphosphate + 2 H(+) [RHEA:27982]
  7-carboxy-7-carbaguanine + ATP + H(+) => 7-carboxyadenylyl-7-carbaguanine + diphosphate [RHEA:85175]
  7-carboxyadenylyl-7-carbaguanine + NH4(+) => 7-amido-7-carbaguanine + AMP + 2 H(+) [RHEA:85179]
  7-amido-7-carbaguanine + ATP => 7-iminomethyladenylyl-7-carbaguanine + diphosphate [RHEA:85183]
  7-iminomethyladenylyl-7-carbaguanine => 7-cyano-7-carbaguanine + AMP + H(+) [RHEA:85187]
  Cofactors: Zn(2+)
  Evidence for the pathway: by sequence model

Pathway: 7-cyano-7-deazaguanine biosynthesis (purine metabolism) in Yersinia pseudotuberculosis serotype IB (strain PB1/+).
